Relations of Homo sapiens S(8)-(2-methylpropanoyl)dihydrolipoamide in Recon X, through Pathway Commons
These relations were computed from reaction records, so a cited paper may support only one of the underlying steps.

S(8)-(2-methylpropanoyl)dihydrolipoamide is produced from 3-methyl-2-oxobutanoate [PMID 11839747, 12387880, 15576032]; dihydrolipoamide [PMID 2699399, 9665099]; isobutyryl-CoA(4-) [PMID 2699399, 9665099]; lipoamide [PMID 11839747, 12387880, 15576032].
S(8)-(2-methylpropanoyl)dihydrolipoamide is used to produce dihydrolipoamide [PMID 1429740, 1943690, 2699399, 7963542, 9665099, 10966480]; isobutyryl-CoA(4-) [PMID 1429740, 1943690, 2699399, 7963542, 9665099, 10966480].
S(8)-(2-methylpropanoyl)dihydrolipoamide reacts with coenzyme A(4-) [PMID 1429740, 1943690, 2699399, 7963542, 9665099, 10966480].